Organism: Parasynechococcus marenigrum (strain WH8102)

Member: S-adenosylmethionine:tRNA ribosyltransferase-isomerase, gene queA (SYNW0672), UniProt Q7U8E8, EC 2.4.99.17
  7-aminomethyl-7-carbaguanosine(34) in tRNA + S-adenosyl-L-methionine = epoxyqueuosine(34) in tRNA + adenine + L-methionine + 2 H(+) [RHEA:32155]
  Location: Cytoplasm
  Function: Transfers and isomerizes the ribose moiety from AdoMet to the 7-aminomethyl group of 7-deazaguanine (preQ1-tRNA) to give epoxyqueuosine (oQ-tRNA).
  Evidence for the pathway: by sequence model
Member: NADPH-dependent 7-cyano-7-deazaguanine reductase, gene queF (SYNW0463), UniProt Q7U8Z6, EC 1.7.1.13
  7-aminomethyl-7-carbaguanine + 2 NADP(+) = 7-cyano-7-carbaguanine + 2 NADPH + 3 H(+) [RHEA:13409]
  Location: Cytoplasm
  Evidence for the pathway: by sequence model
Member: Queuine tRNA-ribosyltransferase, gene tgt (SYNW0244), UniProt Q7TTX7, EC 2.4.2.29
  7-aminomethyl-7-carbaguanine + guanosine(34) in tRNA = 7-aminomethyl-7-carbaguanosine(34) in tRNA + guanine [RHEA:24104]
  Cofactors: Zn(2+)
  Function: Catalyzes the base-exchange of a guanine (G) residue with the queuine precursor 7-aminomethyl-7-deazaguanine (PreQ1) at position 34 (anticodon wobble position) in tRNAs with GU(N) anticodons (tRNA-Asp, -Asn, -His and -Tyr). Catalysis occurs through a double-displacement mechanism. The nucleophile active site attacks the C1' of nucleotide 34 to detach the guanine base from the RNA, forming a covalent enzyme-RNA intermediate. The proton acceptor active site deprotonates the incoming PreQ1, allowing a nucleophilic attack on the C1' of the ribose to form the product. After dissociation, two additional enzymatic reactions on the tRNA convert PreQ1 to queuine (Q), resulting in the hypermodified nucleoside queuosine (7-(((4,5-cis-dihydroxy-2-cyclopenten-1-yl)amino)methyl)-7-deazaguanosine).
  Evidence for the pathway: by sequence model

Pathway: tRNA-queuosine biosynthesis (trna modification) in Parasynechococcus marenigrum (strain WH8102).
